Reaction class: N1x-N1y:*-O1b:C5x+C8y-C5x+C8y
KEGG reaction class RC02076 (atom-type changes at the reaction centre, the different atoms and the matched atoms)

Substrate-product pairs
* HBOA / DIBOA

Reactions
* HBOA + [Reduced NADPH---hemoprotein reductase] + Oxygen <=> DIBOA + [Oxidized NADPH---hemoprotein reductase] + H2O (R07423)
